One subsystem of iSB619, a genome-scale metabolic model of Staphylococcus aureus subsp. aureus N315: 3 reactions and 4 genes.

1. 6-phospho-beta-galactosidase
   H2O + Lactose-6-phosphate => D-Galactose 6-phosphate + D-Glucose  (cytosol)
   Genes: SA_RS11465
   MetaNetX MNXR95101

2. Galactose-6-phosphate isomerase
   D-Galactose 6-phosphate <=> D-Tagatose 6-phosphate  (cytosol)
   Genes: SA_RS11490 and SA_RS11495
   MetaNetX MNXR99928

3. Raffinose hydrolyzing enzyme, EC 3.2.1.26
   H2O + Raffinose => D-Fructose + Melibiose  (cytosol)
   Genes: SA_RS10600
   MetaNetX MNXR143330

Genes: SA_RS11465, SA_RS11490, SA_RS11495, SA_RS10600

Subsystem: Galactose metabolism